Reaction: alpha-D-Glucose 1-phosphate + NTP + Activated methyl group + Amino group donor <-> Phosphate + NDP-N-methyl-L-glucosamine (SABIO-RK)